APC-DLG4 complex

Organism: Homo sapiens

Subunits:
Adenomatous polyposis coli protein (APC, UniProt P25054). Tumor suppressor. Promotes rapid degradation of CTNNB1 and participates in Wnt signaling as a negative regulator. APC activity is correlated with its phosphorylation state. Activates the GEF activity of SPATA13 and ARHGEF4. Plays a role in hepatocyte growth factor (HGF)-induced cell migration. Required for MMP9 up-regulation via the JNK signaling pathway in colorectal tumor cells. Acts as a mediator of ERBB2-dependent stabilization of microtubules at the cell cortex. It is required for the localization of MACF1 to the cell membrane and this localization of MACF1 is critical for its function in microtubule stabilization.
Disks large homolog 4 (DLG4, UniProt P78352). Interacts with the cytoplasmic tail of NMDA receptor subunits and shaker-type potassium channels. Required for synaptic plasticity associated with NMDA receptor signaling. Overexpression or depletion of DLG4 changes the ratio of excitatory to inhibitory synapses in hippocampal neurons. May reduce the amplitude of ASIC3 acid-evoked currents by retaining the channel intracellularly. May regulate the intracellular trafficking of ADR1B. Also regulates AMPA-type glutamate receptor (AMPAR) immobilization at postsynaptic density keeping the channels in an activated state in the presence of glutamate and preventing synaptic depression.